6-hydroxymethyl-dihydropterin diphosphate biosynthesis V (Pyrococcus) (MetaCyc pathway)

4 reactions in ModelSEED biochemistry, ordered through shared intermediates.

1. H2O + GTP => PPi + Formate + H+ + 7,8-dihydroneopterin 2',3'-cyclic phosphate
  GTP cyclohydrolase IV, rxn20834; EC 3.5.4.39
2. H2O + 7,8-dihydroneopterin 2',3'-cyclic phosphate => H+ + Dihydroneopterin phosphate
  7,8-dihydro-D-neopterin 2',3'-cyclic phosphate phosphodiesterase, rxn22815; EC 3.1.4.56
3. Dihydroneopterin phosphate <=> 6-hydroxymethyl dihydropterin + glycolaldehyde phosphate
  unnamed reaction, rxn41024; EC 4.1.2.59
4. ATP + 6-hydroxymethyl dihydropterin <=> AMP + H+ + 2-Amino-4-hydroxy-6-hydroxymethyl-7-8-dihydropteridinediphosphate
  ATP:2-amino-4-hydroxy-6-hydroxymethyl-7,8-dihydropteridine 6'-pyrophosphotransferase, rxn02503; EC 2.7.6.3

Classes: 6-Hydroxymethyl-Dihydropterin Diphosphate Biosynthesis; Folate Biosynthesis; Vitamin Biosynthesis; Cofactor, Prosthetic Group, Electron Carrier, and Vitamin Biosynthesis